A drug group

This drug group is Dexpramipexole.
KEGG drug group DG01331

Members
* D09886  Dexpramipexole (USAN/INN)
* D09887  Dexpramipexole dihydrochloride (USAN)
